(S)-allantoin degradation in Pseudomonas savastanoi pv. phaseolicola (strain 1448A / Race 6) (Pseudomonas syringae pv. phaseolicola (strain 1448A / Race 6))

Class: Nitrogen metabolism

Member: Ureidoglycolate lyase, gene allA (PSPPH_1766), UniProt Q48KS5, EC 4.3.2.3
  (S)-ureidoglycolate = urea + glyoxylate [RHEA:11304]
  Cofactors: Ni(2+)
  Evidence for the pathway: by sequence model

Sub-pathway: (S)-ureidoglycolate from allantoate (aminidohydrolase route)
Step 1 of 1: Probable allantoicase, gene alc (PSPPH_1767), UniProt Q48KS4, EC 3.5.3.4
  allantoate + H2O = (S)-ureidoglycolate + urea [RHEA:11016]
  Evidence for the pathway: by sequence model
